PRKAG2
Organism: Homo sapiens
Modification: phosphorylation
Protein name: 5'-AMP-activated protein kinase subunit gamma-2

Substrates and sites (the sources may list a subunit or partner of the modifying enzyme):
- ACACA: Ser80 [HPRD, KEA, PhosphoSite, SIGNOR; PMID 18212344, 18669648, 18707149, 18767875, 19651622, 20068231, 20166139, 2900138, 7907095, 11052978, 12015362, 29899443]
- ACSS2: Ser659 [SIGNOR; PMID 28820290]
- ALDH2: Thr356 [SIGNOR; PMID 30375985]
- AMOTL1: Ser793 [PhosphoSite, SIGNOR; PMID 25373897]
- ARMC10: Ser45 [PhosphoSite, SIGNOR; PMID 30631047]
- ATG9A: Ser761 [PhosphoSite, SIGNOR; PMID 25266655]
- BAIAP2: Ser366 [SIGNOR; PMID 19933840, 22137581]
- CCNY: Ser326 [SIGNOR; PMID 32723157]
- CDC27: Ser379 [SIGNOR; PMID 22137581]
- CFTR: Ser737 [HPRD, PhosphoSite, SIGNOR, phosphoELM; PMID 19095655]; Ser768 [SIGNOR; PMID 19095655]
- CHKA: Ser279 [SIGNOR; PMID 34929314]
- CRTC2: Ser170 [SIGNOR; PMID 21892142]; Ser171 [SIGNOR; PMID 20577053]
- CRY1: Ser71 [SIGNOR; PMID 19833968, 21892142]; Ser280 [SIGNOR; PMID 19833968]
- CSNK1E: Ser389 [HPRD, KEA, PhosphoSite, SIGNOR, phosphoELM; PMID 17525164]
- CTBP1: Ser158 [SIGNOR; PMID 23291169]
- CTH: Ser346 [SIGNOR; PMID 37922764]; Thr355 [SIGNOR; PMID 37922764]
- DNMT1: Ser714 [SIGNOR; PMID 28143904]
- EEF2K: Ser398 [SIGNOR; PMID 22669845]
- EPM2A: Ser25 [PhosphoSite, SIGNOR; PMID 21728993]
- FH: Ser75 [PhosphoSite, SIGNOR, Sparser; PMID 28628081, 29930302]
- FOXO3: Thr179 [PhosphoSite, SIGNOR; PMID 17711846]; Ser399 [SIGNOR; PMID 17711846]; Ser413 [PhosphoSite, SIGNOR; PMID 17711846, 22848740]; Ser555 [PhosphoSite, SIGNOR; PMID 17711846]; Ser588 [SIGNOR; PMID 17711846]; Ser626 [PhosphoSite, SIGNOR; PMID 17711846]
- GAPDH: Ser122 [SIGNOR; PMID 26626483]
- GBF1: Thr1337 [HPRD, PhosphoSite, SIGNOR, Sparser; PMID 18063581, 24728583]
- GLI1: Ser102 [PhosphoSite, SIGNOR; PMID 26190112]; Ser408 [PhosphoSite, SIGNOR; PMID 26190112, 26843621]; Thr1074 [PhosphoSite, SIGNOR; PMID 26190112]
- GYS1: Ser8 [SIGNOR; PMID 22233421]
- GYS2: Ser8 [SIGNOR; PMID 22233421]
- HAT1: Ser190 [PhosphoSite, SIGNOR; PMID 28143904]
- HDAC5: Ser259 [SIGNOR; PMID 21892142]; Ser498 [SIGNOR; PMID 21892142]
- HDAC7: Ser155 [SIGNOR; PMID 21892142]; Ser358 [SIGNOR; PMID 21892142]
- HIPK2: Thr119 [SIGNOR; PMID 23871434]; Ser121 [PhosphoSite, SIGNOR; PMID 23871434]; Thr1116 [SIGNOR; PMID 23871434]
- HNF4A: Ser303 [SIGNOR; PMID 12740371]
- KCNA5: Ser559 [SIGNOR; PMID 30279167]; Ser592 [PhosphoSite, SIGNOR; PMID 30279167]
- KLC2: Ser582 [HPRD, PhosphoSite, SIGNOR, phosphoELM; PMID 21725060]
- KPNA2: Ser105 [SIGNOR; PMID 15342649]
- LIPE: Ser855 [SIGNOR; PMID 9636039]
- MAPT: Ser214 [SIGNOR; PMID 21204788]; Thr231 [PhosphoSite, SIGNOR; PMID 21204788]; Ser262 [PhosphoSite, SIGNOR; PMID 21204788]; Ser352 [SIGNOR; PMID 21204788]; Ser396 [PhosphoSite, SIGNOR; PMID 21204788]; Ser420 [SIGNOR; PMID 21204788]
- MCU: Ser57 [SIGNOR; PMID 30858581]
- MFF: Ser155 [SIGNOR; PMID 26816379]; Ser172 [PhosphoSite, SIGNOR, Sparser; PMID 26816379, 32714603]
- MLXIPL: Ser556 [SIGNOR; PMID 11724780]
- MTOR: Ser1261 [SIGNOR; PMID 31186373]
- NEDD4L: Ser795 [PhosphoSite, SIGNOR; PMID 21501591]
- NOS3: Thr495 [SIGNOR; PMID 24379783]; Ser1177 [HPRD, KEA, PhosphoSite, REACH, SIGNOR, phosphoELM; PMID 10376603, 11696579, 12446767, 12791703, 16043647, 16126727, 11729179, 18303014, 21597006]
- NR2C2: Ser351 [SIGNOR; PMID 21478464]
- PAK2: Ser20 [SIGNOR; PMID 22137581]
- PAQR3: Thr32 [PhosphoSite, SIGNOR; PMID 26834238]
- PDHA1: Ser295 [PhosphoSite, SIGNOR; PMID 33022274]; Ser314 [PhosphoSite, SIGNOR; PMID 33022274]
- PFKFB2: Ser466 [HPRD, KEA, PhosphoSite, SIGNOR, phosphoELM; PMID 12853467, 17924679, 18669648, 18767875, 19413330, 19651622, 20068231, 1322130, 11069105, 20640476]
- PFKFB3: Ser461 [HPRD, KEA, PhosphoSite, SIGNOR, phosphoELM; PMID 12065600, 9836440]
- PIKFYVE: Ser307 [SIGNOR; PMID 23905686]
- PLD1: Ser505 [PhosphoSite, SIGNOR; PMID 20231899]
- PPARGC1A: Thr178 [SIGNOR; PMID 17609368, 20640476]; Ser539 [SIGNOR; PMID 17609368, 20640476]
- PPP1R12C: Ser452 [HPRD, PhosphoSite, SIGNOR; PMID 22137581]
- PPP1R3C: Ser33 [PhosphoSite, SIGNOR; PMID 19171932]
- PRKAA1: Ser486 [SIGNOR; PMID 17023420]
- PRPS1: Ser180 [PhosphoSite, SIGNOR; PMID 29074724]
- PRPS2: Ser180 [SIGNOR; PMID 29074724]
- RAF1: Ser259 [KEA, PhosphoSite, SIGNOR; PMID 10576742, 11971957, 11997508, 12801936]; Ser621 [HPRD, KEA, PhosphoSite, SIGNOR, phosphoELM; PMID 11971957, 19007248, 19651622, 20068231, 20166139, 9091312, 9710607]
- RB1: Ser811 [SIGNOR; PMID 19217427]
- RBBP7: Ser314 [SIGNOR; PMID 28143904]
- RPTOR: Ser722 [PhosphoSite, SIGNOR; PMID 18439900]; Ser792 [SIGNOR; PMID 18439900]
- RRN3: Ser635 [PhosphoSite, SIGNOR; PMID 19815529]
- SCN5A: Thr101 [PhosphoSite, SIGNOR; PMID 30759345, 33410863]
- SIRT7: Thr153 [PhosphoSite, SIGNOR; PMID 27511885]
- SKP2: Ser256 [PhosphoSite]
- SLC12A1: Ser122 [SIGNOR; PMID 17341212]
- SLC12A2: Ser77 [PhosphoSite, SIGNOR; PMID 24702155]
- SLC9A3: Ser555 [SIGNOR; PMID 38047302]; Ser563 [SIGNOR; PMID 38047302]
- SREBF1: Ser396 [SIGNOR, Sparser; PMID 21459323, 23825667]
- SRSF1: Ser133 [PhosphoSite]
- STIM1: Ser257 [PhosphoSite, SIGNOR; PMID 31381180]; Ser521 [PhosphoSite]
- TBC1D1: Ser237 [PhosphoSite, SIGNOR, Sparser; PMID 17995453, 27826658]
- TET2: Ser99 [SIGNOR; PMID 30022161]
- TP53: Ser15 [REACH, RLIMS-P, SIGNOR; PMID 15866171, 23476055, 23589839]
- TP53BP1: Ser1317 [PhosphoSite]
- TSC2: Ser1387 [PhosphoSite, REACH, SIGNOR; PMID 16959574, 30250195]
- TXNIP: Ser308 [PhosphoSite, SIGNOR; PMID 23453806]
- ULK1: Ser317 [SIGNOR, Sparser; PMID 19584320, 21205641, 27325266, 28295473]; Ser556 [PhosphoSite, RLIMS-P, SIGNOR, Sparser; PMID 19584320, 21205641, 25980607, 32168879]; Ser638 [HPRD, PhosphoSite, SIGNOR, phosphoELM; PMID 19584320, 21205641]
- VASP: Thr278 [HPRD, PhosphoSite, SIGNOR, Sparser, phosphoELM; PMID 17082196, 20191567]; Ser322 [SIGNOR; PMID 21945940]
- YAP1: Ser94 [PhosphoSite, SIGNOR, Sparser; PMID 29366442, 32271880, 25751140]
- YBX2: Thr115 [SIGNOR; PMID 37860762]
- ZNF692: Ser470 [SIGNOR; PMID 17097062]